Tyrosine metabolism in Acetobacter pomorum
Subsystem of Ankrah2021 - Genome scale metabolic model of Drosophila gut microbe Acetobacter pomorum (BioModels MODEL2002040003), a genome-scale metabolic model of Acetobacter pomorum. It holds 1 reaction and 4 genes.

reaction | equation | compartment | EC | gene rule | PMID
34DHOXPEGOX: 3,4-Dihydroxyphenylethyleneglycol NAD+ oxidoreductase | 3,4-Dihydroxyphenylethyleneglycol + NAD+ <=> 3,4-Dihydroxymandelaldehyde + H+ + NADH | cytoplasm | 1.1.1.1 | ApDm4_0494 or ApDm4_2068 or ApDm4_1179 or ApDm4_1863 | -

Genes: ApDm4_0494, ApDm4_2068, ApDm4_1179, ApDm4_1863